Organism: Aspergillus niger (strain ATCC MYA-4892 / CBS 513.88 / FGSC A1513)

Member: Dol-P-Man:Man(5)GlcNAc(2)-PP-Dol alpha-1,3-mannosyltransferase, gene alg3, UniProt A2RA94, EC 2.4.1.258
  an alpha-D-Man-(1->2)-alpha-D-Man-(1->2)-alpha-D-Man-(1->3)-[alpha-D-Man-(1->6)]-beta-D-Man-(1->4)-beta-D-GlcNAc-(1->4)-alpha-D-GlcNAc-diphospho-di-trans,poly-cis-dolichol + a di-trans,poly-cis-dolichyl beta-D-mannosyl phosphate => an alpha-D-Man-(1->2)-alpha-D-Man-(1->2)-alpha-D-Man-(1->3)-[alpha-D-Man-(1->3)-alpha-D-Man-(1->6)]-beta-D-Man-(1->4)-beta-D-GlcNAc-(1->4)-alpha-D-GlcNAc-diphospho-di-trans,poly-cis-dolichol + a di-trans,poly-cis-dolichyl phosphate + H(+) [RHEA:29527]
  Location: Endoplasmic reticulum membrane; Multi-pass membrane protein
  Function: Dol-P-Man:Man(5)GlcNAc(2)-PP-Dol alpha-1,3-mannosyltransferase that operates in the biosynthetic pathway of dolichol-linked oligosaccharides, the glycan precursors employed in protein asparagine (N)-glycosylation. The assembly of dolichol-linked oligosaccharides begins on the cytosolic side of the endoplasmic reticulum membrane and finishes in its lumen. The sequential addition of sugars to dolichol pyrophosphate produces dolichol-linked oligosaccharides containing fourteen sugars, including two GlcNAcs, nine mannoses and three glucoses. Once assembled, the oligosaccharide is transferred from the lipid to nascent proteins by oligosaccharyltransferases. In the lumen of the endoplasmic reticulum, adds the first dolichyl beta-D-mannosyl phosphate derived mannose in an alpha-1,3 linkage to Man(5)GlcNAc(2)-PP-dolichol to produce Man(6)GlcNAc(2)-PP-dolichol.
  Evidence for the pathway: by similarity
Member: Probable mannosyl-oligosaccharide alpha-1,2-mannosidase 1B, gene mns1B, UniProt A2QAS2, EC 3.2.1.113
  N(4)-(alpha-D-Man-(1->2)-alpha-D-Man-(1->2)-alpha-D-Man-(1->3)-[alpha-D-Man-(1->2)-alpha-D-Man-(1->3)-[alpha-D-Man-(1->2)-alpha-D-Man-(1->6)]-alpha-D-Man-(1->6)]-beta-D-Man-(1->4)-beta-D-GlcNAc-(1->4)-beta-D-GlcNAc)-L-asparaginyl-[protein] (N-glucan mannose isomer 9A1,2,3B1,2,3) + 4 H2O = N(4)-(alpha-D-Man-(1->3)-[alpha-D-Man-(1->3)-[alpha-D-Man-(1->6)]-alpha-D-Man-(1->6)]-beta-D-Man-(1->4)-beta-D-GlcNAc-(1->4)-beta-D-GlcNAc)-L-asparaginyl-[protein] (N-glucan mannose isomer 5A1,2) + 4 beta-D-mannose [RHEA:56008]
  N(4)-(alpha-D-Man-(1->2)-alpha-D-Man-(1->2)-alpha-D-Man-(1->3)-[alpha-D-Man-(1->3)-[alpha-D-Man-(1->2)-alpha-D-Man-(1->6)]-alpha-D-Man-(1->6)]-beta-D-Man-(1->4)-beta-D-GlcNAc-(1->4)-beta-D-GlcNAc)-L-asparaginyl-[protein] (N-glucan mannose isomer 8A1,2,3B1,3) + 3 H2O = N(4)-(alpha-D-Man-(1->3)-[alpha-D-Man-(1->3)-[alpha-D-Man-(1->6)]-alpha-D-Man-(1->6)]-beta-D-Man-(1->4)-beta-D-GlcNAc-(1->4)-beta-D-GlcNAc)-L-asparaginyl-[protein] (N-glucan mannose isomer 5A1,2) + 3 beta-D-mannose [RHEA:56028]
  Cofactors: Ca(2+), Mg(2+)
  Location: Cytoplasmic vesicle lumen
  Function: Involved in the maturation of Asn-linked oligosaccharides. Progressively trims alpha-1,2-linked mannose residues from Man(9)GlcNAc(2) to produce Man(5)GlcNAc(2) (By similarity).
  Evidence for the pathway: by similarity

Pathway: protein glycosylation (protein modification) in Aspergillus niger (strain ATCC MYA-4892 / CBS 513.88 / FGSC A1513).
